Pathway figure: HR+, HER2– Advanced Breast Cancer and CDK4/6 Inhibitors: Mode of Action, Clinical Activity, and Safety Profiles.
Paper: HR+, HER2– Advanced Breast Cancer and CDK4/6 Inhibitors: Mode of Action, Clinical Activity, and Safety Profiles. Sarah L. Sammons, et al. Curr Cancer Drug Targets. 2017 Sep;17(7):637-649. PMC5652078, F2
Text mining of the figure suggests these Homo sapiens genes: GATA3, MTOR, CDK6, CDK4

Caption: ER and cyclin D–CDK4/6–INK4–Rb pathway cross-talk. AKT, protein kinase B; CDK, cyclin-dependent kinase; CoA, co-activator; E2F, E2 transcription factor; ER, estrogen receptor; GATA3, GATA-binding protein 3; mTOR, mammalian target of rapamycin; P, phosphorylation; PI3K, phosphatidylinositol 3-kinase; pS167, phosphorylated serine-167; TFs, transcription factors; Rb, retinoblastoma; S6K, S6 kinase.
